Integration of Nodal and BMP Signals in the Heart Requires FoxH1 to Create Left–Right Differences in Cell Migration Rates That Direct Cardiac Asymmetry.
Integration of Nodal and BMP Signals in the Heart Requires FoxH1 to Create Left–Right Differences in Cell Migration Rates That Direct Cardiac Asymmetry. Kari F. Lenhart, et al. PLoS Genet. 2013 Jan;9(1):e1003109. PMC3554567, Figure 4

1: Nodal signaling to the myocardium through the transcription factor FoxH1 is required to asymmetrically increase cardiac migration rates specifically on the left of the cardiac cone. 2: The Bmp pathway is bilaterally activated in the endocardium but only effectively limits migration rates in the absence of strong inductive cues from Nodal signaling on the right of the cardiac cone. This leads to a non-cell autonomous decrease in myocardial migration rates on the right of the cone. 3: The Nodal pathway generally limits Bmp pathway activation in the heart, potentially through competition for access to proteins common to both pathways. 4: FoxH1 is also required in a Nodal-independent manner in the heart to mediate cardiac cell responsiveness to Bmp signals.

Candidate Homo sapiens genes, from OCR of the figure and alias matching: FOXH1, NODAL, SMAD4
